Molecular mechanisms of chloroquine/hydroxychloroquine in pDCs
Beyond Anti-viral Effects of Chloroquine/Hydroxychloroquine. Vincent Gies, et al. Front Immunol. 2020;11:1409. PMC7343769, F1

Molecular mechanisms of chloroquine/hydroxychloroquine in pDCs. (1) Autophagosome-lysosome fusion. CQ/HCQ impair this step. (2) Degradation of cargo from autophagosome. CQ/HCQ accumulate in lysosomes (lysosomotropism) and inhibit their function by increasing the pH. (3) Antigens are processed on MHC class II. (4) Proteolysis of TLRs by acid-dependent proteases is an essential step for the recognition of ligands. CQ/HCQ inhibit acid-dependent proteases by increasing the pH. (5) TLRs interact with nucleic acids presented to endosomal compartments. HCQ and CQ can bind directly to nucleic acids, preventing their recognition and inhibiting TLR-ligand interactions. (6) TLRs activation lead to MyD88 recrutement with a subsequent synthesis of pro-inflammatory cytokines, especially IFN-I. (7) Cytosolic DNA binds to cGAS, which then synthesizes the second messenger cGAMP to mediate STING-dependent transcription of IFN-I. HCQ and CQ block the binding of dsDNA / cGAS, thus attenuating the underlying activation of the STING pathway mediated by cGAMP. (8) Cytosolic RNA is recognized by RIG-I, the signal is transferred to MAVS, then to subsequent interactors leading to expression of IFN-I. CQ/HCQ may impair this process. (9 and 10) The release of IFNα, among other cytokines, stimulates a feedback activation with notably MHCII and co-stimulatory molecules upregulation. CQ: chloroquine; dsDNA, double-stranded DNA; ER, endoplasmic reticulum; HCQ: hydroxychlroquine; IFN-I: type I interferons; MHC: major histocompatibily complex; pDC: plasmacytoid dendritic cell; TLR : toll like receptor.

Candidate Homo sapiens genes, from OCR of the figure and alias matching: TLR9, TLR7, MYD88, CGAS, TNF, IL6, MAVS, CD80, CD86
